TMSB4XP1: innate immunity interactions
Curated in InnateDB. Organism: Homo sapiens.

ALAS1 interacts with TMSB4XP1 (physical association). two hybrid, PMID 25416956